Possible Homo sapiens genes, matched automatically to the figure's text: KRT5, KRT14, RND3, EMP2, ETS1, HMGCS1, ETS2, UGT1A6, ADM, MYC, IL1RAP, THBS1, LTBP2, SPRR1B, KLF6, PSAT1, TGM2, TAF5L, KLF4, TUBB3

Caption: Network one comprising of upregulated genes (>2.5-fold) involved predominately in cell death, cancer and morphology. A total of 25 focus genes were used in the construction of the network. ADM (adrenomedullin/progesterone biosynthetic process), CTGF (connective tissue growth factor/angiogenesis), CYR61 (cysteine-rich angiogenic inducer/patterning of blood vessels), EMP2 (epithelial membrane protein 2/cell death), ETS1 (v-ets erythroblastosis virus E26 oncogene homolog 1 (avian)/DNA dependent transcription), ETS2 (DNA dependent transcription), HMGCS1 (transporter 2, ATP-binding cassette, sub-family B (MDR/TAP)/protein complex assembly), IL1RAP (interleukin 1 receptor accessory protein/transmembrane receptor activity involved in the inflammatory response), ITGA6 (integrin, alpha 6/cell adhesion and calcium ion binding), KLF4 (Kruppel-like factor 4 (gut)/DNA dependent transcription and nucleic acid binding), KLF6 (Kruppel-like factor 6/DNA dependent transcription and nucleic acid binding), NET1 (neuroepithelial cell transforming gene 1/regulation of Rho protein signal transduction), NME1 (non-metastatic cells 1, protein (NM23A)/nucleic acid binding), ODC1 (ornithine decarboxylase 1/polyamine biosynthetic process), PIM1 (pim-1 oncogene/protein serine/threonine kinase activity), PSAT1 (phosphoserine aminotransferase 1/phosphoserine transaminase activity), RND3 (Rho family GTPase 3/cell adhesion), SGK (serum/glucocorticoid regulated kinase/serine/threonine kinase activity), SLC7A1 (solute carrier family 7, (cationic amino acid transporter, y+ system) member 11/amino acid transport activity), SPRR1B (small proline-rich protein 1B (cornifin)/epidermis development), TAF5L (TAF5-like RNA polymerase II, p300/CBP-associated factor (PCAF)-associated factor, 65 kDa/DNA dependent transcription), THBS1 (Thrombospondin 1/cell motility, adhesion in response to inflammation), TUBB3 (tubulin, beta 3/microtubule-based movement), TUBB2A (tubulin, beta 2A/microtubule-based movement), UGT1A6 (UDP glucuronosyltransferase 1 family/xenobiotic metabolic process).
Paper: Nuclear Factor Kappa B Activation Occurs in the Amnion Prior to Labour Onset and Modulates the Expression of Numerous Labour Associated Genes. Sheri Lim, et al. PLoS One. 2012;7(4):e34707. PMC3317641, F6
Pathway figure: Nuclear Factor Kappa B Activation Occurs in the Amnion Prior to Labour Onset and Modulates the Expression of Numerous Labour Associated Genes
